Pathway figure: Druggable targets and therapeutic strategies for melanoma treatment
Paper: The evolution of BRAF-targeted therapies in melanoma: overcoming hurdles and unleashing novel strategies. Saber Imani, et al. Front Oncol. 2024;14(NA). PMC11582033, F8
Candidate Homo sapiens genes, from OCR of the figure and alias matching: NRAS, CTLA4, BRAF, CD86, MTOR, CD4

Caption: Potential druggable targets and therapeutic strategies for melanoma treatment. The schematic diagram illustrates various potential druggable targets and therapeutic approaches for the treatment of melanoma. The BRAF/MEK and PI3K/AKT signaling pathways play crucial roles in melanoma progression and are critical targets for targeted therapies. BRAF inhibitors (e.g., vemurafenib, dabrafenib), MEK inhibitors (e.g., trametinib, cobimetinib), and ERK5 inhibitors have shown significant efficacy in treating BRAF-mutated melanoma. The PI3K/AKT pathway can also be targeted using PI3K and AKT inhibitors to further suppress melanoma growth and survival. Immunotherapy has truly revolutionized melanoma treatment by leveraging the immune system’s power. Immune checkpoint inhibitors, such as PD-1 (e.g., nivolumab), PD-L1 (e.g., atezolizumab), and CTLA-4 (e.g., ipilimumab) inhibitors significantly boost anti-tumor immune responses. By inhibiting CD73, the immunosuppressive effects of adenosine can be mitigated, leading to enhanced anti-tumor immunity. Tumor-infiltrating lymphocyte (TIL) therapy (Lifileucel) is a personalized approach involving the isolation, expansion, and reinfusion of tumor-specific T cells into melanoma patients. Oncolytic virus therapy (OncoVEXmGMCSF) is another innovative strategy that employs genetically modified viruses to infect and lyse melanoma cells. These viruses can also stimulate immune responses by releasing tumor antigens and promoting the activation of CD4+ and CD8+ T cells. The combination of targeted therapies, immunotherapies, and novel approaches holds excellent potential for improving outcomes in melanoma patients. By targeting multiple pathways and harnessing the immune system’s power, these strategies aim to overcome resistance, minimize side effects, and provide long-lasting remission for individuals battling this aggressive form of skin cancer
